# Nitralin
KEGG compound C19064

Properties:
- Formula: C13H19N3O6S
- Exact mass: 345.0995
- Mol weight: 345.37

Classification:
- Pesticides > Obsolete pesticides > Herbicides > Dinitroaniline herbicides

Cross-references:
- CAS: 4726-14-1
- PubChem: 124489736
- ChEBI: 82190
